Organism: Homo sapiens
Source: iPTMnet

Substrates (methylation sites) (1):
- SF3B2 (splicing factor 3b subunit 2): R508 (UniProt); PMID 25737013

Enzyme: PRMT9 (protein arginine methyltransferase 9)
